Coenzyme A biosynthesis in Clostridium botulinum (strain Hall / ATCC 3502 / NCTC 13319 / Type A)

Class: Cofactor biosynthesis

Sub-pathway: CoA from (R)-pantothenate
Step 1 of 5: Type III pantothenate kinase, gene coaX (CBO3522), UniProt A5I7P8, EC 2.7.1.33
  (R)-pantothenate + ATP = (R)-4'-phosphopantothenate + ADP + H(+) [RHEA:16373]
  Cofactors: NH4(+), K(+)
  Location: Cytoplasm
  Function: Catalyzes the phosphorylation of pantothenate (Pan), the first step in CoA biosynthesis.
  Evidence for the pathway: by sequence model
Step 4 of 5: Phosphopantetheine adenylyltransferase, gene coaD (CBO2494), UniProt A5I4S1, EC 2.7.7.3
  (R)-4'-phosphopantetheine + ATP + H(+) = 3'-dephospho-CoA + diphosphate [RHEA:19801]
  Cofactors: Mg(2+)
  Location: Cytoplasm
  Evidence for the pathway: by sequence model
